Dolichyl diphosphate (cpd11713) in ModelSEED biochemistry

formula C80H131O7P2, charge -3, mass 518.0; SMILES CC(C)=CCC/C(C)=C/CC/C(C)=C/CC/C(C)=C\CC/C(C)=C\CC/C(C)=C\CC/C(C)=C\CC/C(C)=C\CC/C(C)=C\CC/C(C)=C\CC/C(C)=C\CC/C(C)=C\CC/C(C)=C\CC/C(C)=C\CC/C(C)=C\CCC(C)CCOP(=O)([O-])OP(=O)([O-])[O-]; InChIKey ABBXHUGHLKTIFP-AMBVJARFSA-K

Synonyms: C80 dolichol diphosphate; CPD-224; Dolichol diphosphate; a dolichyl diphosphate; dolichol-16 diphosphate

KEGG C00621; MetaCyc CPD-17851, CPD-224, Dolichol-PP; BiGG doldp

Formed in:
- Protein asparagine + Oligosaccharide-PP-Dol <=> Dolichyl diphosphate + Glycoprotein with the oligosaccharide chain attached by N-glycosyl linkage to protein L-asparagine (rxn06620, EC 2.4.1.119, 2.4.99.18)
- Protein asparagine <=> Dolichyl diphosphate (rxn07003, EC 2.4.1.119)
- 2 H+ + Dehydrodolichol diphosphate <=> Dolichyl diphosphate (rxn11886)
- OLIGOSACCHARIDE-DIPHOSPHODOLICHOL + Protein-L-Asparagine <=> H+ + Dolichyl diphosphate + Glycoprotein-Asn-oligosaccharides (rxn17504, EC 2.4.1.119, 2.4.99.18)
- DOLICHOLP => Dolichyl diphosphate (rxn17702, EC 2.7.4.20)
- Protein asparagine + G00008 <=> Dolichyl diphosphate + G00009 (rxn31288, EC 2.4.1.119)
- Protein asparagine + (Glc)3(GlcNAc)2(Man)9(PP-Dol)1 <=> Dolichyl diphosphate + (Glc)3(GlcNAc)2(Man)9(Asn)1 (rxn31489)
- protein-linked asparagine residue (N-glycosylation site) + PP-Dol(-a1)GlcNAc(4-b1)GlcNAc(4-b1)Man[(6-a1)Man[(6-a1)Man(2-a1)Man](3-a1)Man(2-a1)Man](3-a1)Man(2-a1)Man(2-a1)Man(3-a1)Glc(3-a1)Glc(2-a1)Glc <=> 3 H+ + Dolichyl diphosphate + Asn(-b1)GlcNAc(4-b1)GlcNAc(4-b1)Man[(6-a1)Man[(6-a1)Man(2-a1)Man](3-a1)Man(2-a1)Man](3-a1)Man(2-a1)Man(2-a1)Man(3-a1)Glc(3-a1)Glc(2-a1)Glc (rxn35286)
- 2 NADH + Dehydrodolichol diphosphate <=> 2 NAD + Dolichyl diphosphate (rxn35521)
- Protein-L-Asparagine + CPD-18076 <=> H+ + Dolichyl diphosphate + CPD-18077 (rxn47995)
- L-asparaginyl-[protein] + a dolichyl diphosphooligosaccharide <=> H+ + Dolichyl diphosphate + N(4)-(oligosaccharide-(1->4)-N-acetyl-beta-D-glucosaminyl-(1->4)-N-acetyl-beta-D-glucosaminyl)-L-asparaginy-[protein] (rxn49520)
- L-asparaginyl-[protein] + alpha-D-Glc-(1->2)-alpha-D-Glc-(1->3)-alpha-D-Glc-(1->3)-alpha-D-Man-(1->2)-alpha-D-Man-(1->2)-alpha-D-Man-(1->3)-[alpha-D-Man-(1->2)-alpha-D-Man-(1->3)-[alpha-D-Man-(1->2)-alpha-D-Man-(1->6)]-alpha-D-Man-(1->6)]-beta-D-Man-(1->4)-beta-D-GlcNAc-(1->4)-alpha-D-GlcNAc-diphosphodolichol <=> H+ + Dolichyl diphosphate + N(4)-(alpha-D-Glc-(1->2)-alpha-D-Glc-(1->3)-alpha-D-Glc-(1->3)-alpha-D-Man-(1->2)-alpha-D-Man-(1->2)-alpha-D-Man-(1->3)-[alpha-D-Man-(1->2)-alpha-D-Man-(1->3)-[alpha-D-Man-(1->2)-alpha-D-Man-(1->6)]-alpha-D-Man-(1->6)]-beta-D-Man-(1->4)-beta-D-GlcNAc-(1->4)-alpha-D-GlcNAc)-L-asparaginyl-[protein] (rxn52943)
- OLIGOSACCHARIDE-DIPHOSPHODOLICHOL [inside] + Protein-L-Asparagine [inside] <=> H+ [inside] + Dolichyl diphosphate [outside] + Glycoprotein-Asn-oligosaccharides [inside] (rxn59289)
- Protein-L-Asparagine [inside] + CPD-18076 [inside] <=> H+ [inside] + Dolichyl diphosphate [outside] + CPD-18077 [inside] (rxn59360)
Consumed in:
- H2O + Dolichyl diphosphate <=> Phosphate + 2 H+ + Dolichyl phosphate (rxn05913, EC 3.6.1.43)
- Dolichyl diphosphate <=> Dolichyl phosphate (rxn06119, EC 2.7.4.20)
- H2O + Dolichyl diphosphate => Phosphate + H+ + DOLICHOLP (rxn19640, EC 3.6.1.43)